Transport, extracellular in Homo sapiens (part 14 of 15)
Subsystem of Recon3D, a genome-scale metabolic model of Homo sapiens. It holds 2651 reactions and 291 genes.

2299. Transport of Pregnenolone, Extracellular
   ATP [cytosol] + H2O [cytosol] + Prgnlone c [cytosol] -> ADP [cytosol] + H+ [cytosol] + Phosphate [cytosol] + Prgnlone c [extracellular space]
   Genes: ABCB1

2300. Transport of 17Alpha-Hydroxypregnenolone, Extracellular
   17alpha-Hydroxypregnenolone [cytosol] + ATP [cytosol] + H2O [cytosol] -> 17alpha-Hydroxypregnenolone [extracellular space] + ADP [cytosol] + H+ [cytosol] + Phosphate [cytosol]
   Genes: ABCB1

2301. Transport of Pregnenolone Sulfate, Extracellular
   ATP [cytosol] + H2O [cytosol] + Pregnenolone sulfate [cytosol] -> ADP [cytosol] + H+ [cytosol] + Phosphate [cytosol] + Pregnenolone sulfate [extracellular space]
   Genes: ABCB1

2302. Transport (ATP-Dependent) into Extracellular Space
   4-hydroxy-2-nonenal [cytosol] + ATP [cytosol] + H2O [cytosol] -> 4-hydroxy-2-nonenal [extracellular space] + ADP [cytosol] + H+ [cytosol] + Phosphate [cytosol]
   Genes: ABCC1

2303. N (8)-Acetylspermidinium Transport, Cytosol
   N8-Acetylspermidine [cytosol] <-> N8-Acetylspermidine [extracellular space]
   Genes: SLC22A1

2304. Facilitated Diffusion Through Uniport Oct2 into Extracellular Space
   (-)-Salsolinol [cytosol] <-> (-)-Salsolinol [extracellular space]
   Genes: SLC22A2

2305. Transport of Estrone, Extracellular
   ATP [cytosol] + Estrone cytosol [cytosol] + H2O [cytosol] -> ADP [cytosol] + Estrone cytosol [extracellular space] + H+ [cytosol] + Phosphate [cytosol]

2306. Transport of Cholesterol-Ester-Palm, Extracellular Space, within Lipoproteins
   Cholesterol-ester-palm [cytosol] -> Cholesterol-ester-palm [extracellular space]

2307. Transport of 26-Hydroxycholesterol, Extracellular Space, within Lipoproteins
   27-Hydroxycholesterol [cytosol] -> 27-Hydroxycholesterol [extracellular space]

2308. Transport of Cholesterol Sulfate, Extracellular Space, within Lipoproteins
   Cholesterol sulfate [cytosol] -> Cholesterol sulfate [extracellular space]

2309. Transport of 3-Iodo-L-Tyrosine
   3-Iodo-L-tyrosine [cytosol] + Sodium [extracellular space] <-> 3-Iodo-L-tyrosine [extracellular space] + Sodium [cytosol]

2310. Transport of 3, 5-Diiodo-L-Tyrosine
   3,5-Diiodo-L-tyrosine [cytosol] + Sodium [extracellular space] <-> 3,5-Diiodo-L-tyrosine [extracellular space] + Sodium [cytosol]

2311. Transport of 13-Cis-Retinoate
   13-cis-retinoate [cytosol] <-> 13-cis-retinoate [extracellular space]

2312. Transport of 9-Cis-Retinoate
   9-cis-retinoate [cytosol] <-> 9-cis-retinoate [extracellular space]

2313. Formyl-N-Acetyl-5-Methoxykynurenamine Diffusion, Cytosol
   Formyl-N-acetyl-5-methoxykynurenamine [cytosol] <-> Formyl-N-acetyl-5-methoxykynurenamine [extracellular space]

2314. Peroxynitrite Diffusion, Cytosol
   Peroxynitrite [cytosol] <-> Peroxynitrite [extracellular space]

2315. Transport of HomocysteineThiolactone
   Homocysteine thiolactone [cytosol] <-> Homocysteine thiolactone [extracellular space]

2316. Dopamine 4-0-Sulfate Transport (Diffusion)
   Dopamine 4-O-Sulphate [cytosol] -> Dopamine 4-O-Sulphate [extracellular space]

2317. Transport of 5-S-Glutathionyl-L-Dopa
   5-S-glutathionyl-L-DOPA [cytosol] + ATP [cytosol] + H2O [cytosol] -> 5-S-glutathionyl-L-DOPA [extracellular space] + ADP [cytosol] + H+ [cytosol] + Phosphate [cytosol]
   Genes: RALBP1 or ABCC1

2318. Transport of 5-S-Cysteinyldopa
   5-S-Cysteinyldopa [cytosol] <-> 5-S-Cysteinyldopa [extracellular space]

2319. Transport of 6, 7-Dihydroxy-1, 2, 3, 4-Tetrahydroisoquinoline
   6,7-dihydroxy-1,2,3,4-tetrahydroisoquinoline [cytosol] <-> 6,7-dihydroxy-1,2,3,4-tetrahydroisoquinoline [extracellular space]

2320. Ganglioside Ga1 (Asialo Gm1) Endocytosis
   GA1 (homo sapiens) [extracellular space] -> GA1 (homo sapiens) [lysosome]

2321. Ganglioside Gd3 Endocytosis
   GD3 (homo sapiens) [extracellular space] -> GD3 (homo sapiens) [golgi apparatus]

2322. Ganglioside Gm2 Endocytosis
   Ganglioside GM2 (homo sapiens) [extracellular space] -> Ganglioside GM2 (homo sapiens) [lysosome]

2323. HMR 8056
   Hnifedipine c [cytosol] <-> Hnifedipine c [extracellular space]

2324. Glucuronidated bile acid excretion (CA-24G)
   ATP [cytosol] + Cholic acid-24glucuronide, CA-24G [cytosol] + H2O [cytosol] -> ADP [cytosol] + Cholic acid-24glucuronide, CA-24G [extracellular space] + H+ [cytosol] + Phosphate [cytosol]
   Genes: ABCC3 or ABCC3 or ABCC3 or ABCC2 or ABCG2

2325. Glucuronidated Compound Transport (CDCA-24G)
   Chenodeoxycholic acid-24glucuronide, CDCA-24G [cytosol] <-> Chenodeoxycholic acid-24glucuronide, CDCA-24G [endoplasmic reticulum]

2326. Glucuronidated bile acid excretion (CDCA-3G)
   ATP [cytosol] + Chenodeoxycholic acid-3glucuronide, CDCA-3G [cytosol] + H2O [cytosol] -> ADP [cytosol] + Chenodeoxycholic acid-3glucuronide, CDCA-3G [extracellular space] + H+ [cytosol] + Phosphate [cytosol]
   Genes: ABCC3 or ABCB11 or ABCC3 or ABCC3 or ABCC2 or ABCG2

2327. Glucuronidated Compound Transport (CDCA-3G)
   Chenodeoxycholic acid-3glucuronide, CDCA-3G [cytosol] <-> Chenodeoxycholic acid-3glucuronide, CDCA-3G [endoplasmic reticulum]

2328. Glucuronidated bile acid excretion (DCA-24g)
   ATP [cytosol] + Deoxycholic acid-24glucuronide, CDA-24G [cytosol] + H2O [cytosol] -> ADP [cytosol] + Deoxycholic acid-24glucuronide, CDA-24G [extracellular space] + H+ [cytosol] + Phosphate [cytosol]
   Genes: ABCC3 or ABCB11 or ABCC3 or ABCC3 or ABCC2 or ABCG2

2329. Glucuronidated Compound Transport (DCA-24g)
   Deoxycholic acid-24glucuronide, CDA-24G [cytosol] <-> Deoxycholic acid-24glucuronide, CDA-24G [endoplasmic reticulum]

2330. Glucuronidated bile acid excretion (DCA-3G)
   ATP [cytosol] + Deoxycholic acid-3glucuronide, CDA-3G [cytosol] + H2O [cytosol] -> ADP [cytosol] + Deoxycholic acid-3glucuronide, CDA-3G [extracellular space] + H+ [cytosol] + Phosphate [cytosol]
   Genes: ABCC3 or ABCB11 or ABCC3 or ABCC3 or ABCC2 or ABCG2

2331. Glucuronidated Compound Transport (DCA-3G)
   Deoxycholic acid-3glucuronide, CDA-3G [cytosol] <-> Deoxycholic acid-3glucuronide, CDA-3G [endoplasmic reticulum]

2332. Glucuronidated bile acid excretion (HDCA-6G)
   ATP [cytosol] + H2O [cytosol] + Hyodeoxycholic acid-6glucuronide, HDCA-6G [cytosol] -> ADP [cytosol] + H+ [cytosol] + Hyodeoxycholic acid-6glucuronide, HDCA-6G [extracellular space] + Phosphate [cytosol]
   Genes: ABCC3 or ABCB11 or ABCC3 or ABCC3 or ABCC2 or ABCG2

2333. Glucuronidated bile acid excretion (LCA-3G)
   ATP [cytosol] + H2O [cytosol] + Lithocholic acid-3glucuronide, CDCA-3G [cytosol] -> ADP [cytosol] + H+ [cytosol] + Lithocholic acid-3glucuronide, CDCA-3G [extracellular space] + Phosphate [cytosol]
   Genes: ABCC3 or ABCB11 or ABCC3 or ABCC3 or ABCC2 or ABCG2

2334. Glucuronidated Compound Transport (LCA-3G)
   Lithocholic acid-3glucuronide, CDCA-3G [cytosol] <-> Lithocholic acid-3glucuronide, CDCA-3G [endoplasmic reticulum]

2335. Bile salt transport (hyodeoxycholic acid)
   Hyodesoxycholic Acid [cytosol] <-> Hyodesoxycholic Acid [endoplasmic reticulum]

2336. HMR 6359
   Deoxyguanosine [extracellular space] + 2 Sodium [extracellular space] -> Deoxyguanosine [cytosol] + 2 Sodium [cytosol]
   Genes: SLC28A3

2337. HMR 6363
   Deoxyadenosine [extracellular space] + 2 Sodium [extracellular space] -> Deoxyadenosine [cytosol] + 2 Sodium [cytosol]
   Genes: SLC28A3

2338. HMR 6364
   Deoxycytidine [extracellular space] + 2 Sodium [extracellular space] -> Deoxycytidine [cytosol] + 2 Sodium [cytosol]
   Genes: SLC28A3

2339. HMR 9185
   D-Ribulose [cytosol] <-> D-Ribulose [extracellular space]

2340. HMR 9191
   D-Serine [extracellular space] -> D-Serine [cytosol]
   Genes: SLC7A10 or SLC3A2

2341. HMR 9621
   2-[(4R)-4-[(1S,2S,5R,7R,10R,11S,14R,15R)-2,15-dimethyl-5-(sulfonatooxy)tetracyclo[8.7.0.0^{2,7}.0^{11,15}]heptadecan-14-yl]pentanamido]ethane-1-sulfonate [extracellular space] + Sodium [extracellular space] -> 2-[(4R)-4-[(1S,2S,5R,7R,10R,11S,14R,15R)-2,15-dimethyl-5-(sulfonatooxy)tetracyclo[8.7.0.0^{2,7}.0^{11,15}]heptadecan-14-yl]pentanamido]ethane-1-sulfonate [cytosol] + Sodium [cytosol]
   Genes: SLC10A6

2342. HMR 9639
   Alloxan [cytosol] <-> Alloxan [extracellular space]

2343. HMR 9652
   Homovanillate [cytosol] -> Homovanillate [extracellular space]

2344. HMR 9657
   2-keto-3-deoxy-D-glycero-D-galactononic acid [cytosol] <-> 2-keto-3-deoxy-D-glycero-D-galactononic acid [extracellular space]

2345. HMR 9658
   M3Gacpail Prot Heparan Sulfate [cytosol] <-> M3Gacpail Prot Heparan Sulfate [extracellular space]

2346. Glucuronidated bile acid excretion (HCA-24G)
   ATP [cytosol] + H2O [cytosol] + Hyocholic acid-24glucuronide, HCA-24G [cytosol] -> ADP [cytosol] + H+ [cytosol] + Hyocholic acid-24glucuronide, HCA-24G [extracellular space] + Phosphate [cytosol]
   Genes: ABCC3 or ABCB11 or ABCC3 or ABCC3 or ABCC2 or ABCG2

2347. Blood group intracellular transport
   III3Fuc-nLc6Cer [extracellular space] <-> III3Fuc-nLc6Cer [cytosol]

2348. Blood group intracellular transport
   Ley glycolipid [extracellular space] <-> Ley glycolipid [cytosol]

2349. Blood group intracellular transport
   Leb glycolipid [extracellular space] <-> Leb glycolipid [cytosol]

2350. Blood group intracellular transport
   Lacto-N-fucopentaosyl III ceramide [extracellular space] <-> Lacto-N-fucopentaosyl III ceramide [cytosol]

2351. Blood group intracellular transport
   (Gal)3 (Glc)1 (GlcNAc)1 (LFuc)2 (Cer)1 [extracellular space] <-> (Gal)3 (Glc)1 (GlcNAc)1 (LFuc)2 (Cer)1 [cytosol]

2352. Blood group intracellular transport
   (Gal)3 (Glc)1 (GlcNAc)1 (LFuc)1 (Cer)1 [extracellular space] <-> (Gal)3 (Glc)1 (GlcNAc)1 (LFuc)1 (Cer)1 [cytosol]

2353. Blood group intracellular transport
   (Gal)4 (Glc)1 (GlcNAc)2 (LFuc)1 (Cer)1 [extracellular space] <-> (Gal)4 (Glc)1 (GlcNAc)2 (LFuc)1 (Cer)1 [cytosol]

2354. Transport of Gal-Gal-Gal-Gal-Gal-Glc-Cer
   Gal-Gal-Gal-Gal-Gal-Glc-Cer (homo sapiens) [cytosol] <-> Gal-Gal-Gal-Gal-Gal-Glc-Cer (homo sapiens) [extracellular space]

2355. Glucosamine transport (uniport)
   D-Glucosamine [extracellular space] <-> D-Glucosamine [cytosol]
   Genes: SLC2A1 or SLC2A4 or SLC2A2

2356. Glucose transport via membrane vesicle
   D-Glucose [endoplasmic reticulum] -> D-Glucose [extracellular space]

2357. Glucose transport via sodium symport
   D-Glucose [extracellular space] + Sodium [extracellular space] <-> D-Glucose [cytosol] + Sodium [cytosol]
   Genes: SLC5A11 or SLC5A3 or SLC5A2 or SLC5A10 or SLC5A12 or SLC5A9

2358. Glucose transport  uniport
   D-Glucose [extracellular space] <-> D-Glucose [cytosol]
   Genes: SLC2A11 or SLC2A4 or SLC2A9 or SLC2A12 or SLC2A1 or SLC2A6 or SLC2A8 or SLC2A2 or SLC2A7 or SLC2A9 or SLC2A14 or SLC2A3 or SLC2A10

2359. D-glucose transport in via proton symport
   D-Glucose [extracellular space] + 2 H+ [extracellular space] <-> D-Glucose [cytosol] + 2 H+ [cytosol]
   Genes: SLC5A1

2360. Glucose transport via sodium symport
   D-Glucose [extracellular space] + 2 Sodium [extracellular space] -> D-Glucose [cytosol] + 2 Sodium [cytosol]
   Genes: SLC5A1

2361. Transport of D-glucose from extracellular space to cytosol of mucosal cells in small intestine
   ATP [cytosol] + D-Glucose [extracellular space] + H2O [cytosol] + 2 Sodium [extracellular space] -> ADP [cytosol] + D-Glucose [cytosol] + H+ [cytosol] + 2 Sodium [cytosol] + Phosphate [cytosol]
   Genes: SLC5A1

2362. Gp1calpha hs transport
   GP1c alpha (homo sapiens) [cytosol] <-> GP1c alpha (homo sapiens) [extracellular space]

2363. Gp1c hs transport
   GP1c (homo sapiens) [cytosol] <-> GP1c (homo sapiens) [extracellular space]

2364. Gq1b hs transport
   GQ1b (homo sapiens) [cytosol] <-> GQ1b (homo sapiens) [extracellular space]

2365. Guanosine transport in via sodium symport
   Guanosine [extracellular space] + Sodium [extracellular space] -> Guanosine [cytosol] + Sodium [cytosol]
   Genes: SLC28A2 or SLC28A3

2366. Inosine transport in via sodium symport
   Inosine [extracellular space] + Sodium [extracellular space] -> Inosine [cytosol] + Sodium [cytosol]
   Genes: SLC28A2 or SLC28A3

2367. Keratan sulfate II (core2) transport, golgi to extracellular
   Keratan sulfate II (core 2-linked) [golgi apparatus] -> Keratan sulfate II (core 2-linked) [extracellular space]

2368. Lysophosphatidylcholine Transport
   Lysophosphatidylcholine (homo sapiens) [extracellular space] <-> Lysophosphatidylcholine (homo sapiens) [cytosol]

2369. Monoacylglycerol 2 Transport
   Monoacylglycerol 2 (homo sapiens) [extracellular space] <-> Monoacylglycerol 2 (homo sapiens) [cytosol]

2370. 3-mercaptolactate-cysteine disulfide transport, extracellular
   3-mercaptolactate-cysteine disulfide [cytosol] -> 3-mercaptolactate-cysteine disulfide [extracellular space]

2371. Methylglyoxal transport (cytosol to extracellular)
   Methylglyoxal [cytosol] -> Methylglyoxal [extracellular space]

2372. Sodium transport (uniport)
   Sodium [extracellular space] <-> Sodium [cytosol]
   Genes: SLC5A3 or SLC5A1 or SLC5A5

2373. Sodium/ammonium proton antiporter
   Sodium [cytosol] + Ammonium [extracellular space] <-> Sodium [extracellular space] + Ammonium [cytosol]
   Genes: SLC9A1 or SLC9A3 or SLC9A2

2374. Nicotinamide acid uptake
   Nicotinamide [extracellular space] -> Nicotinamide [cytosol]

2375. Ammonia transport via proton antiport
   H+ [extracellular space] + Ammonium [cytosol] <-> H+ [cytosol] + Ammonium [extracellular space]
   Genes: RHBG or RHAG

2376. NO transport (diffusion)
   Nitric oxide [extracellular space] <-> Nitric oxide [cytosol]

2377. Xenobiotic transport
   Naphthalene [extracellular space] <-> Naphthalene [cytosol]

2378. Norepinephrine sulfate transport (diffusion)
   Sulfate derivative of norepinephrine [cytosol] -> Sulfate derivative of norepinephrine [extracellular space]

2379. Superoxide anion transport via diffusion (extracellular)
   Superoxide anion [cytosol] <-> Superoxide anion [extracellular space]

2380. Oagd3 hs transport
   9-O-Acetylated GD3 (homo sapiens) [cytosol] <-> 9-O-Acetylated GD3 (homo sapiens) [extracellular space]

2381. Oagt3 hs transport
   9-O-Acetylated GT3 (homo sapiens) [cytosol] <-> 9-O-Acetylated GT3 (homo sapiens) [extracellular space]

2382. Xenobiotic transport
   Naphthalene epoxide [extracellular space] <-> Naphthalene epoxide [cytosol]

2383. Phosphatidylcholine transporter
   ATP [cytosol] + H2O [cytosol] + Phosphatidylcholine (homo sapiens) [cytosol] -> ADP [cytosol] + H+ [cytosol] + Phosphatidylcholine (homo sapiens) [extracellular space] + Phosphate [cytosol]
   Genes: ABCB4 or ABCB4 or ABCB4 or ABCA1

2384. Ribitol transport via passive diffusion
   Ribitol [cytosol] -> Ribitol [extracellular space]

2385. Fatty acid retinol efflux (11-cis)
   Fatty acid 11-cis-retinol [cytosol] -> Fatty acid 11-cis-retinol [extracellular space]

2386. Retinoyl glucuronide efflux
   Retinoyl glucuronide [cytosol] -> Retinoyl glucuronide [extracellular space]

2387. RTOTAL2 transport
   R total 2 position [extracellular space] <-> R total 2 position [cytosol]

2388. Sarcosine transport (extracellular to cytosol)
   Sarcosine [extracellular space] -> Sarcosine [cytosol]

2389. Sphingosylphosphorylcholine transport (diffusion)
   Sphingosylphosphorylcholine (homo sapiens) [cytosol] <-> Sphingosylphosphorylcholine (homo sapiens) [extracellular space]

2390. Sph1p transport
   Sphinganine 1 phosphate [cytosol] <-> Sphinganine 1 phosphate [extracellular space]

2391. Triacylglycerol Transport
   Triacylglycerol (homo sapiens) [extracellular space] <-> Triacylglycerol (homo sapiens) [cytosol]

2392. Thiocyanate transport via diffusion (cytosol to extracellular)
   Thiocyanate [cytosol] -> Thiocyanate [extracellular space]

2393. Tetrahydrofolate Transport via Anion Antiport
   H2O [cytosol] + 5,6,7,8-Tetrahydrofolate [extracellular space] <-> H2O [extracellular space] + 5,6,7,8-Tetrahydrofolate [cytosol]
   Genes: SLC19A1 or SLC19A1

2394. Thymd transport
   Thymidine [extracellular space] -> Thymidine [cytosol]
   Genes: SLC29A2 or SLC29A1

2395. Thymine reversible transport via facilated diffusion
   Thymine [extracellular space] <-> Thymine [cytosol]
   Genes: SLC29A2

2396. Xenobiotic transport
   Tolbutamide c [extracellular space] <-> Tolbutamide c [cytosol]

2397. Thromboxane A2 transport
   Thromboxane A2 [extracellular space] <-> Thromboxane A2 [cytosol]

2398. Tyramine O-sulfate transport (diffusion)
   Tyramine O-sulfate [cytosol] -> Tyramine O-sulfate [extracellular space]

2399. Uracil transport via facilated diffusion
   Uracil [extracellular space] <-> Uracil [cytosol]
   Genes: SLC29A2

2400. Uridine transport in via sodium symport
   Sodium [extracellular space] + Uridine [extracellular space] -> Sodium [cytosol] + Uridine [cytosol]
   Genes: SLC28A1 or SLC28A1 or SLC28A3 or SLC28A2

2401. Xenobiotic transport
   Omega hydroxy dodecanoate (n-C12:0) [extracellular space] <-> Omega hydroxy dodecanoate (n-C12:0) [cytosol]

2402. Xenobiotic transport
   Omega hydroxy hexadecanoate (n-C16:0) [extracellular space] <-> Omega hydroxy hexadecanoate (n-C16:0) [cytosol]

2403. Omega hydroxy testosterone transport
   W hydroxy testosterone; 19-Hydroxytestosterone [cytosol] <-> W hydroxy testosterone; 19-Hydroxytestosterone [extracellular space]

2404. Cholesterol ester transporter
   Cholesterol ester (from FULLR2) [extracellular space] <-> Cholesterol ester (from FULLR2) [cytosol]

2405. 27 trihydroxy cholesterol transport
   7-alpha,27-Dihydroxycholesterol [cytosol] <-> 7-alpha,27-Dihydroxycholesterol [extracellular space]

2406. ATP-binding Cassette (ABC) TCDB:3.A.1.208.9
   ATP [endoplasmic reticulum] + Bilirubin beta-diglucuronide [endoplasmic reticulum] + H2O [endoplasmic reticulum] -> ADP [endoplasmic reticulum] + Bilirubin beta-diglucuronide [extracellular space] + H+ [endoplasmic reticulum] + Phosphate [endoplasmic reticulum]
   Genes: ABCC3

2407. Diffusion
   Pyridoxal 5'-phosphate [extracellular space] <-> Pyridoxal 5'-phosphate [cytosol]

2408. Resistance-Nodulation-Cell Division (RND) TCDB:2.A.65.1.1
   Bilirubin cytosol [extracellular space] + Sodium [extracellular space] -> Bilirubin cytosol [cytosol] + Sodium [cytosol]
   Genes: CP

2409. Transport reaction
   Xanthurenic acid [cytosol] <-> Xanthurenic acid [extracellular space]

2410. ATP Exporter (ATP-E) TCDB:9.A.6.1.1
   ATP [cytosol] <-> ATP [extracellular space]

2411. Glycoside-Pentoside-Hexuronide (GPH):Cation Symporter TCDB:2.A.28.1.1
   Glycolithocholate [extracellular space] + 2 Sodium [extracellular space] -> Glycolithocholate [cytosol] + 2 Sodium [cytosol]
   Genes: SLC10A1

2412. Glycoside-Pentoside-Hexuronide (GPH):Cation Symporter TCDB:2.A.28.1.1
   Tauroursodeoxycholate [extracellular space] + 2 Sodium [extracellular space] -> Tauroursodeoxycholate [cytosol] + 2 Sodium [cytosol]
   Genes: SLC10A1

2413. Utilized transport
   Bilirubin cytosol [extracellular space] -> Bilirubin cytosol [cytosol]

2414. ATP-binding Cassette (ABC) TCDB:3.A.1.211.1
   ATP [cytosol] + Decanoate (n-C10:0) [cytosol] + H2O [cytosol] -> ADP [cytosol] + Decanoate (n-C10:0) [extracellular space] + H+ [cytosol] + Phosphate [cytosol]
   Genes: ABCA1

2415. Major Facilitator(MFS) TCDB:2.A.1.14.6
   Sodium [extracellular space] + Phosphate [extracellular space] -> Sodium [cytosol] + Phosphate [cytosol]
   Genes: SLC17A1

2416. Leukotriene Transport by ABCa8
   ATP [cytosol] + H2O [cytosol] + Leukotriene C4 ER [extracellular space] -> ADP [cytosol] + H+ [cytosol] + Leukotriene C4 ER [cytosol] + Phosphate [cytosol]
   Genes: ABCA8

2417. Transport of 5Beta-Cholestane-3Alpha, 7Alpha, 26-Triol, Active Transport
   ATP [cytosol] + H2O [cytosol] + 3alpha,7alpha,26-Trihydroxy-5beta-cholestane [cytosol] -> ADP [cytosol] + H+ [cytosol] + Phosphate [cytosol] + 3alpha,7alpha,26-Trihydroxy-5beta-cholestane [extracellular space]
   Genes: ABCB11 or ABCC3 or ABCC11

2418. Transport of 5Beta-Cholestane-3Alpha, 7Alpha, 26-Triol, Sodium Symport
   Sodium [cytosol] + 3alpha,7alpha,26-Trihydroxy-5beta-cholestane [cytosol] <-> Sodium [extracellular space] + 3alpha,7alpha,26-Trihydroxy-5beta-cholestane [extracellular space]
   Genes: SLC10A1

2419. Transport of 7Alpha, 12Alpha-Dihydroxycholest-4-En-3-One, Active Transport
   ATP [cytosol] + H2O [cytosol] + 7alpha,12alpha-Dihydroxycholest-4-en-3-one [cytosol] -> ADP [cytosol] + H+ [cytosol] + Phosphate [cytosol] + 7alpha,12alpha-Dihydroxycholest-4-en-3-one [extracellular space]
   Genes: ABCB11 or ABCC3 or ABCC11

2420. Transport of Phenylpyruvate via Proton Symport
   H+ [extracellular space] + Phenylpyruvate [extracellular space] <-> H+ [cytosol] + Phenylpyruvate [cytosol]
   Genes: SLC16A1 or SLC16A7 or SLC16A3

2421. Transport 3-Methoxy-4-Hydroxymandelate, Extracellular
   3-Methoxy-4-hydroxymandelate [cytosol] -> 3-Methoxy-4-hydroxymandelate [extracellular space]

2422. Glyoxylate transport
   Glyoxylate [cytosol] -> Glyoxylate [extracellular space]

2423. Secretion of N-Acetyl-Tyrosine
   N-Acetyl-Tyrosine [cytosol] -> N-Acetyl-Tyrosine [extracellular space]

2424. Secretion of Acetyl-Vanilalanine
   N-Acetylvanilalanine [cytosol] -> N-Acetylvanilalanine [extracellular space]

2425. Transport of 2-Methyl-3-Hydroxy-Butyrate, Extracellular
   2-Methyl-3-Hydroxy-Butyrate [cytosol] -> 2-Methyl-3-Hydroxy-Butyrate [extracellular space]

2426. Transport of 3-Hydroxy-3-Methyl-Glutarate
   3-Hydroxy-3-Methyl-Glutarate [cytosol] -> 3-Hydroxy-3-Methyl-Glutarate [extracellular space]

2427. Transport of 3-Methyl-Glutaconate, Extracellular
   3-Methyl-Glutaconate [cytosol] -> 3-Methyl-Glutaconate [extracellular space]

2428. Biotin Transport via Sodium Symport
   ATP [cytosol] + Biotin [extracellular space] + H2O [cytosol] + Sodium [extracellular space] -> ADP [cytosol] + Biotin [cytosol] + H+ [cytosol] + Sodium [cytosol] + Phosphate [cytosol]
   Genes: SLC5A6

2429. Release of biotin across the basolatral membrane
   Biotin [cytosol] -> Biotin [extracellular space]

2430. Biotin transport via sodium symport
   ATP [cytosol] + Biotin [extracellular space] + H2O [cytosol] + 2 Sodium [extracellular space] -> ADP [cytosol] + Biotin [cytosol] + H+ [cytosol] + 2 Sodium [cytosol] + Phosphate [cytosol]
   Genes: SLC5A6

2431. Biotin uptake
   Biotin [extracellular space] + H+ [extracellular space] <-> Biotin [cytosol] + H+ [cytosol]
   Genes: SLC16A1

2432. HMR 9609
   Biotin [extracellular space] + 2 Sodium [extracellular space] -> Biotin [cytosol] + 2 Sodium [cytosol]
   Genes: SLC5A6

2433. Biotin uptake (antiport)
   Biotin [extracellular space] + H+ [cytosol] -> Biotin [cytosol] + H+ [extracellular space]
   Genes: SLC19A3

2434. CREATt4 LPAREN 2 RPAREN r
   Creatine cytosol [extracellular space] + 2 Sodium [extracellular space] <-> Creatine cytosol [cytosol] + 2 Sodium [cytosol]
   Genes: SLC6A8 or SLC6A10P

2435. Neurotransmitter:Sodium Symporter (NSS) TCDB:2.A.22.3.4
   Creatine cytosol [cytosol] <-> Creatine cytosol [extracellular space]
   Genes: SLC6A8

2436. Bile acid intracellular transport
   Chenodeoxyglycocholate [extracellular space] <-> Chenodeoxyglycocholate [cytosol]

2437. ATP-binding Cassette (ABC) TCDB:3.A.1.201.2
   ATP [cytosol] + Chenodeoxyglycocholate [cytosol] + H2O [cytosol] -> ADP [cytosol] + Chenodeoxyglycocholate [extracellular space] + H+ [cytosol] + Phosphate [cytosol]
   Genes: ABCB11

2438. Glycoside-Pentoside-Hexuronide (GPH):Cation Symporter TCDB:2.A.28.1.1
   Chenodeoxyglycocholate [extracellular space] + 2 Sodium [extracellular space] -> Chenodeoxyglycocholate [cytosol] + 2 Sodium [cytosol]
   Genes: SLC10A1

2439. Fatty acid electroneutral transport
   Sodium [cytosol] + Octadecenoate (n-C18:1) [cytosol] <-> Sodium [extracellular space] + Octadecenoate (n-C18:1) [extracellular space]
   Genes: SLC27A1 or SLC27A1

2440. Uptake of octadecenoate by the enterocytes
   ATP [cytosol] + CoA [cytosol] + Octadecenoate (n-C18:1) [extracellular space] -> AMP [cytosol] + Octadecenoyl-CoA (n-C18:1CoA) [cytosol] + Diphosphate [cytosol]
   Genes: SLC27A4

2441. Octadecenoate  n C181  transport in via uniport
   Octadecenoate (n-C18:1) [extracellular space] <-> Octadecenoate (n-C18:1) [cytosol]
   Genes: SLC27A5

2442. ATP-binding Cassette (ABC) TCDB:3.A.1.211.1
   ATP [cytosol] + H2O [cytosol] + Octadecenoate (n-C18:1) [cytosol] -> ADP [cytosol] + H+ [cytosol] + Octadecenoate (n-C18:1) [extracellular space] + Phosphate [cytosol]
   Genes: ABCA1

2443. Fatty acid electroneutral transport
   Sodium [cytosol] + Octadecanoate (n-C18:0) [cytosol] <-> Sodium [extracellular space] + Octadecanoate (n-C18:0) [extracellular space]
   Genes: SLC27A1 or SLC27A1

2444. Uptake of octadecanoate (n-C18:0) by the enterocytes, EC 6.2.1.3
   ATP [cytosol] + CoA [cytosol] + Octadecanoate (n-C18:0) [extracellular space] -> AMP [cytosol] + Diphosphate [cytosol] + Stearoyl-CoA (n-C18:0CoA) [cytosol]

2445. Octadecanoate  n C180  transport in via uniport
   Octadecanoate (n-C18:0) [extracellular space] <-> Octadecanoate (n-C18:0) [cytosol]
   Genes: SLC27A5

2446. HMR 0253
   ATP [cytosol] + H2O [cytosol] + Octadecanoate (n-C18:0) [cytosol] -> ADP [cytosol] + H+ [cytosol] + Octadecanoate (n-C18:0) [extracellular space] + Phosphate [cytosol]
   Genes: ABCA1

2447. Fatty acid transport via diffusion
   Alpha-Linolenic acid, C18:3, n-3 [extracellular space] <-> Alpha-Linolenic acid, C18:3, n-3 [cytosol]
   Genes: SLC27A5

2448. ATP-binding Cassette (ABC) TCDB:3.A.1.211.1
   ATP [cytosol] + H2O [cytosol] + Alpha-Linolenic acid, C18:3, n-3 [cytosol] -> ADP [cytosol] + H+ [cytosol] + Alpha-Linolenic acid, C18:3, n-3 [extracellular space] + Phosphate [cytosol]
   Genes: ABCA1

2449. Fatty acid transport via diffusion
   Gamma-linolenic acid [extracellular space] <-> Gamma-linolenic acid [cytosol]
   Genes: SLC27A5

2450. ATP-binding Cassette (ABC) TCDB:3.A.1.211.1
   ATP [cytosol] + H2O [cytosol] + Gamma-linolenic acid [cytosol] -> ADP [cytosol] + H+ [cytosol] + Gamma-linolenic acid [extracellular space] + Phosphate [cytosol]
   Genes: ABCA1

2451. Phosphatidylethanolamine flippase
   ATP [cytosol] + H2O [cytosol] + Phosphatidylethanolamine (homo sapiens) [extracellular space] -> ADP [cytosol] + H+ [cytosol] + Phosphatidylethanolamine (homo sapiens) [cytosol] + Phosphate [cytosol]
   Genes: ATP8A1 or ATP10A or ABCB4

2452. HMR 0469
   ATP [cytosol] + H2O [cytosol] + Phosphatidylethanolamine (homo sapiens) [cytosol] -> ADP [cytosol] + H+ [cytosol] + Phosphatidylethanolamine (homo sapiens) [extracellular space] + Phosphate [cytosol]

2453. Phosphatidylethanolamine Transport
   Phosphatidylethanolamine (homo sapiens) [extracellular space] <-> Phosphatidylethanolamine (homo sapiens) [cytosol]

2454. Phosphatidylglycerol Transport
   Phosphatidylglycerol (homo sapiens) [extracellular space] <-> Phosphatidylglycerol (homo sapiens) [cytosol]

2455. Phosphatidylglycerol Transport by ABCa3
   ATP [cytosol] + H2O [cytosol] + Phosphatidylglycerol (homo sapiens) [cytosol] -> ADP [cytosol] + H+ [cytosol] + Phosphatidylglycerol (homo sapiens) [extracellular space] + Phosphate [cytosol]
   Genes: ABCA3

2456. Phylloquinone transport
   ATP [cytosol] + H2O [cytosol] + Phylloquinone [extracellular space] -> ADP [cytosol] + H+ [cytosol] + Phylloquinone [cytosol] + Phosphate [cytosol]

2457. Transport of vit K into lymph
   Phylloquinone [cytosol] -> Phylloquinone [extracellular space]

2458. Phosphatidylserine flippase
   ATP [cytosol] + H2O [cytosol] + Phosphatidylserine (homo sapiens) [extracellular space] -> ADP [cytosol] + H+ [cytosol] + Phosphate [cytosol] + Phosphatidylserine (homo sapiens) [cytosol]
   Genes: ATP8A1 or ATP10A

2459. Transport of Phosphatidylserine
   Phosphatidylserine (homo sapiens) [extracellular space] <-> Phosphatidylserine (homo sapiens) [cytosol]

2460. Phosphatidylserine Transport by ABCa1
   ATP [cytosol] + H2O [cytosol] + Phosphatidylserine (homo sapiens) [cytosol] -> ADP [cytosol] + H+ [cytosol] + Phosphate [cytosol] + Phosphatidylserine (homo sapiens) [extracellular space]
   Genes: ABCA1

2461. Fatty acid transport via diffusion
   Stearidonic acid C18:4, n-3 [extracellular space] <-> Stearidonic acid C18:4, n-3 [cytosol]

2462. ATP-binding Cassette (ABC) TCDB:3.A.1.211.1
   ATP [cytosol] + H2O [cytosol] + Stearidonic acid C18:4, n-3 [cytosol] -> ADP [cytosol] + H+ [cytosol] + Phosphate [cytosol] + Stearidonic acid C18:4, n-3 [extracellular space]
   Genes: ABCA1

2463. Fatty acid transport via diffusion
   Tetracosahexaenoic acid, n-3 [extracellular space] <-> Tetracosahexaenoic acid, n-3 [cytosol]

2464. HMR 0375
   ATP [cytosol] + H2O [cytosol] + Tetracosahexaenoic acid, n-3 [cytosol] -> ADP [cytosol] + H+ [cytosol] + Phosphate [cytosol] + Tetracosahexaenoic acid, n-3 [extracellular space]
   Genes: ABCA1

2465. Fatty acid transport via diffusion
   Timnodonic acid C20:5, n-3 [extracellular space] <-> Timnodonic acid C20:5, n-3 [cytosol]

2466. HMR 0363
   ATP [cytosol] + H2O [cytosol] + Timnodonic acid C20:5, n-3 [cytosol] -> ADP [cytosol] + H+ [cytosol] + Phosphate [cytosol] + Timnodonic acid C20:5, n-3 [extracellular space]
   Genes: ABCA1

2467. Fatty acid transport
   Tetradecanoate (n-C14:0) [extracellular space] <-> Tetradecanoate (n-C14:0) [cytosol]
   Genes: SLC27A2

2468. ATP-binding Cassette (ABC) TCDB:3.A.1.211.1
   ATP [cytosol] + H2O [cytosol] + Tetradecanoate (n-C14:0) [cytosol] -> ADP [cytosol] + H+ [cytosol] + Phosphate [cytosol] + Tetradecanoate (n-C14:0) [extracellular space]
   Genes: ABCA1

2469. Uptake of uptake of Hexadecanoate by the enterocytes by the enterocytes
   ATP [cytosol] + CoA [cytosol] + Tetradecanoate (n-C14:0) [extracellular space] -> AMP [cytosol] + Diphosphate [cytosol] + Tetradecanoyl-CoA (n-C14:0CoA) [cytosol]

2470. Zinc (Zn2+)-Iron (Fe2+) Permease (Zip), Tcdb:2.A.55.2.3
   H+ [extracellular space] + Zinc [extracellular space] -> H+ [cytosol] + Zinc [cytosol]
   Genes: SLC11A1

2471. Cation Diffusion Facilitator (Cdf) Tcdb:2.A.4.2.3
   Zinc [cytosol] -> Zinc [extracellular space]
   Genes: SLC30A1

2472. Transport of Leucylleucine by the apical PEPT1 amino acid transporters across the brush border cells of the enterocytes of the intestine and renal cells
   H+ [extracellular space] + Leucylleucine [extracellular space] -> H+ [cytosol] + Leucylleucine [cytosol]
   Genes: SLC15A1

2473. Transport of Leucylleucine, Reversible
   Leucylleucine [cytosol] <-> Leucylleucine [extracellular space]

2474. Thiamine exit from the neterocytes
   ATP [cytosol] + H2O [cytosol] + Thiamin [cytosol] -> ADP [cytosol] + H+ [cytosol] + Phosphate [cytosol] + Thiamin [extracellular space]

2475. Thiamine transprot (passive - red blood cell)
   Thiamin [extracellular space] <-> Thiamin [cytosol]

2476. Thiamine transport in via proton  antiport
   H+ [cytosol] + Thiamin [extracellular space] <-> H+ [extracellular space] + Thiamin [cytosol]
   Genes: SLC19A3 or SLC19A2

2477. Efflux of alpha-Tocopherol into the lyphatics in chylomicrons
   ATP [cytosol] + Alpha-Tocopherol [cytosol] + H2O [cytosol] -> ADP [cytosol] + Alpha-Tocopherol [extracellular space] + H+ [cytosol] + Phosphate [cytosol]
   Genes: ABCA1

2478. Alpha-Tocopherol (Vit. E) transport
   Alpha-Tocopherol [extracellular space] -> Alpha-Tocopherol [cytosol]
   Genes: SCARB1 and NPC1L1

2479. D-proline transport, extracellular
   D-Proline [cytosol] <-> D-Proline [extracellular space]

2480. D-proline reversible transport via proton symport
   H+ [extracellular space] + D-Proline [extracellular space] <-> H+ [cytosol] + D-Proline [cytosol]
   Genes: SLC36A1

2481. Transport of O-Acetylcarnitine
   O Acetylcarnitine [cytosol] + Sodium [cytosol] <-> O Acetylcarnitine [extracellular space] + Sodium [extracellular space]
   Genes: SLC22A5

2482. Transport of Acetyl Carnitine
   O Acetylcarnitine [extracellular space] <-> O Acetylcarnitine [cytosol]

2483. Transport of O-Octadecanoyl-R-Carnitine
   Sodium [cytosol] + Stearoylcarnitine [cytosol] -> Sodium [extracellular space] + Stearoylcarnitine [extracellular space]
   Genes: SLC22A5

2484. Transport of O-Octadecanoyl-R-Carnitine
   Stearoylcarnitine [extracellular space] <-> Stearoylcarnitine [cytosol]

2485. Transport of 12-Hydroperoxyeicosa-5, 8, 10, 14-Tetraenoate, by FATP
   12-Hydroperoxyeicosa-5,8,10,14-tetraenoate [cytosol] + ATP [cytosol] + H2O [cytosol] -> 12-Hydroperoxyeicosa-5,8,10,14-tetraenoate [extracellular space] + ADP [cytosol] + H+ [cytosol] + Phosphate [cytosol]

2486. Transport of 12-Hydroperoxyeicosa-5, 8, 10, 14-Tetraenoate, by Diffusion
   12-Hydroperoxyeicosa-5,8,10,14-tetraenoate [extracellular space] -> 12-Hydroperoxyeicosa-5,8,10,14-tetraenoate [cytosol]

2487. Transport of 15(S)-HPETE, Active Transport
   15-Hydroperoxyeicosatetraenoic acid [cytosol] + ATP [cytosol] + H2O [cytosol] -> 15-Hydroperoxyeicosatetraenoic acid [extracellular space] + ADP [cytosol] + H+ [cytosol] + Phosphate [cytosol]

2488. Transport of 15(S)-HPETE, Diffusion
   15-Hydroperoxyeicosatetraenoic acid [extracellular space] -> 15-Hydroperoxyeicosatetraenoic acid [cytosol]

2489. Transport of 11, 12-EET, FATP
   11,12-EET [cytosol] + ATP [cytosol] + H2O [cytosol] -> 11,12-EET [extracellular space] + ADP [cytosol] + H+ [cytosol] + Phosphate [cytosol]

2490. Transport of 11, 12-EET, Diffusion
   11,12-EET [extracellular space] -> 11,12-EET [cytosol]

2491. Transport of 12S-HHT, FATP
   12S-HHT [cytosol] + ATP [cytosol] + H2O [cytosol] -> 12S-HHT [extracellular space] + ADP [cytosol] + H+ [cytosol] + Phosphate [cytosol]

2492. Transport of 12S-HHT by Diffusion
   12S-HHT [extracellular space] -> 12S-HHT [cytosol]

2493. Fatty acid transport via diffusion
   Nervonic acid [extracellular space] <-> Nervonic acid [cytosol]

2494. Fatty acid electroneutral transport
   Sodium [cytosol] + Nervonic acid [cytosol] <-> Sodium [extracellular space] + Nervonic acid [extracellular space]
   Genes: SLC27A5 or SLC27A2

2495. Transport of 15-Tetracosenoate, Diffusion
   ATP [cytosol] + H2O [cytosol] + Nervonic acid [extracellular space] -> ADP [cytosol] + H+ [cytosol] + Nervonic acid [cytosol] + Phosphate [cytosol]
   Genes: SLC27A1 or SLC27A2 or SLC27A3 or SLC27A4 or SLC27A5 or SLC27A6

2496. Transport of 15-Tetracosenoate, Active Transport
   ATP [cytosol] + H2O [cytosol] + Nervonic acid [cytosol] -> ADP [cytosol] + H+ [cytosol] + Nervonic acid [extracellular space] + Phosphate [cytosol]

2497. Water And Glycerol Transport by Aqp
   Glycerol [extracellular space] + H2O [extracellular space] <-> Glycerol [cytosol] + H2O [cytosol]
   Genes: AQP3 or AQP7 or AQP9 or AQP10

2498. Glycerol transport via channel
   Glycerol [cytosol] <-> Glycerol [extracellular space]

2499. Transport of 14, 15-DIHETE, Active Transport
   14,15-DiHETE [cytosol] + ATP [cytosol] + H2O [cytosol] -> 14,15-DiHETE [extracellular space] + ADP [cytosol] + H+ [cytosol] + Phosphate [cytosol]

2500. Transport of 14, 15-DIHETE, Diffusion
   14,15-DiHETE [extracellular space] -> 14,15-DiHETE [cytosol]

2501. Vitamin Transport by ABCa4
   ATP [cytosol] + H2O [cytosol] + All-trans-Retinal [extracellular space] -> ADP [cytosol] + H+ [cytosol] + Phosphate [cytosol] + All-trans-Retinal [cytosol]
   Genes: ABCA4

2502. Transport of Retinal
   All-trans-Retinal [cytosol] <-> All-trans-Retinal [extracellular space]

2503. Transport of L-Normetanephrine
   L-Normetanephrine [extracellular space] <-> L-Normetanephrine [cytosol]

2504. L-Normetanephrine seceretion via secretory vesicle (ATP driven)
   2 ATP [cytosol] + 2 H2O [cytosol] + 3 L-Normetanephrine [cytosol] -> 2 ADP [cytosol] + 2 H+ [cytosol] + 3 L-Normetanephrine [extracellular space] + 2 Phosphate [cytosol]

2505. Transport of 1-Methylnicotinamide
   1 Methylnicotinamide [extracellular space] <-> 1 Methylnicotinamide [cytosol]

2506. N1-Methylnicotinamide transport
   1 Methylnicotinamide [cytosol] + ATP [cytosol] + H2O [cytosol] -> 1 Methylnicotinamide [extracellular space] + ADP [cytosol] + H+ [cytosol] + Phosphate [cytosol]

2507. Transport of L-Oleoylcarnitine
   Octadecenoyl carnitine [extracellular space] <-> Octadecenoyl carnitine [cytosol]

2508. Transport of L-Oleoylcarnitine
   Sodium [cytosol] + Octadecenoyl carnitine [cytosol] -> Sodium [extracellular space] + Octadecenoyl carnitine [extracellular space]
   Genes: SLC22A5

2509. Transport of L-Palmitoylcarnitine
   L-Palmitoylcarnitine [extracellular space] <-> L-Palmitoylcarnitine [cytosol]

2510. Transport of L-Palmitoylcarnitine
   Sodium [cytosol] + L-Palmitoylcarnitine [cytosol] -> Sodium [extracellular space] + L-Palmitoylcarnitine [extracellular space]
   Genes: SLC22A5

2511. 5 Aminolevulinate transport in via proton symport
   5-Amino-4-oxopentanoate [extracellular space] + H+ [extracellular space] -> 5-Amino-4-oxopentanoate [cytosol] + H+ [cytosol]

2512. Transport of 5-Amino-4-Oxopentanoate, Proton Symport
   5-Amino-4-oxopentanoate [cytosol] + 2 H+ [cytosol] <-> 5-Amino-4-oxopentanoate [extracellular space] + 2 H+ [extracellular space]